An enzyme

Reaction
  a [protein]-S-sulfanyl-L-cysteine + uracil34 in tRNA + ATP + reduced acceptor = a [protein]-L-cysteine + 2-thiouracil34 in tRNA + AMP + diphosphate + acceptor

Reactions in KEGG
  tRNA uridine + [Enzyme]-S-sulfanylcysteine + ATP <=> tRNA containing 2-thiouridine + [Enzyme]-cysteine + AMP + Diphosphate (R08700)

Substrates
  [protein]-S-sulfanyl-L-cysteine; uracil34 in tRNA; ATP; reduced acceptor

Products
  [protein]-L-cysteine; 2-thiouracil34 in tRNA; AMP; diphosphate; acceptor

The enzyme described above: tRNA-uridine 2-sulfurtransferase
EC 2.8.1.13
Class: Transferases > Transferring sulfur-containing groups > Sulfurtransferases
Systematic name: [protein]-S-sulfanyl-L-cysteine:tRNA (uracil34-2-O)-sulfurtransferase
Also called: mnmA (gene name)

Comment
  The enzyme, found in bacteria, catalyses formation of the 2-thiouridine modification in the wobble position of tRNAGln, tRNALys and tRNAGlu.

Orthologs
  tRNA-uridine 2-sulfurtransferase (mnmA, trmU, K00566): human TRMU; E. coli mnmA

History
  EC 2.8.1.13 created 2015

References
  Kambampati R and Lauhon CT. MnmA and IscS are required for in vitro 2-thiouridine biosynthesis in Escherichia coli. Biochemistry 42:1109-17 (2003) PMID:12549933
  Ikeuchi Y et al. Mechanistic insights into sulfur relay by multiple sulfur mediators involved in thiouridine biosynthesis at tRNA wobble positions. Mol Cell 21:97-108 (2006) PMID:16387657
